L20_leader regulon
Fervidobacterium nodosum Rt17-B1, RegPrecise 3

Biological process: Ribosome biogenesis
Regulator family: RF00558
Regulog: L20_leader - Thermotogales
Regulator type: RNA regulatory element
Size: 3 genes in 1 operons
Method: comparative genomics reconstruction; positions are relative to the first gene's start codon

Regulated operons:
- infC-rpmI-rplT. Element: GTAAAAAGTGGAGGC... at -172 (score 44.2). Genes: infC (Fnod_0660): Translation initiation factor 3; rpmI (Fnod_0661): LSU ribosomal protein L35p; rplT (Fnod_0662): LSU ribosomal protein L20p.
